Estradiol-17-phenylpropionate
KEGG compound C14645
Also called: Estra-1,3,5(10)-triene-3,17beta-diol 17-benzenepropionate

[Properties]
* Formula: C27H32O3
* Exact mass: 404.2351
* Mol weight: 404.5412

[Cross-references]
* CAS: 26443-03-8
* PubChem: 17395645
* ChEBI: 34746
* NIKKAJI: J248.942B
